MNXR161705: Phospholipid: diacylglycerol acyltransferase (14:0/20:5(5Z,8Z,11Z,14Z,17Z)/14:0)

Reaction: 1,2-Diacyl-sn-glycerol(14:0/20:5(5Z,8Z,11Z,14Z,17Z)) + Phosphatidylethanolamine(22:6(4Z,7Z,10Z,13Z,16Z,19Z)/14:0) = 1-22:6(4Z,7Z,10Z,13Z,16Z,19Z)-2-lysophosphatidylethanolamine + Triacylglycerol (14:0/20:5(5Z,8Z,11Z,14Z,17Z)/14:0)
Not balanced or not checked.
Compounds:
- 1,2-Diacyl-sn-glycerol(14:0/20:5(5Z,8Z,11Z,14Z,17Z)) (MNXM1091508; biggM:12dgr140205n3)
- Phosphatidylethanolamine(22:6(4Z,7Z,10Z,13Z,16Z,19Z)/14:0) (MNXM1093911; biggM:pe226n3140)
- 1-22:6(4Z,7Z,10Z,13Z,16Z,19Z)-2-lysophosphatidylethanolamine (MNXM1091658; biggM:1agpe226)
- Triacylglycerol (14:0/20:5(5Z,8Z,11Z,14Z,17Z)/14:0) (MNXM1094162; biggM:tag140205n3140)

The same reaction in each source database:
- BiGG PLDAGAT_MYRS_EPA_MYRS_PE_15_c (Phospholipid: diacylglycerol acyltransferase (14:0/20:5(5Z,8Z,11Z,14Z,17Z)/14:0)): 1-22:6(4Z,7Z,10Z,13Z,16Z,19Z)-2-lysophosphatidylethanolamine + Triacylglycerol (14:0/20:5(5Z,8Z,11Z,14Z,17Z)/14:0) = 1,2-Diacyl-sn-glycerol(14:0/20:5(5Z,8Z,11Z,14Z,17Z)) + Phosphatidylethanolamine(22:6(4Z,7Z,10Z,13Z,16Z,19Z)/14:0)
